Curated lipid reactions of one Rattus norvegicus enzyme (SwissLipids):

- 1,2-diacyl-sn-glycero-3-phospho-1D-myo-inositol-3,4-bisphosphate + H2O => phosphate + 1,2-diacyl-sn-glycero-3-phospho-1D-myo-inositol-3-phosphate [RHEA:17194]
- 1D-myo-inositol 3,4-biphosphate + H2O => 1D-myo-inositol 3-phosphate + phosphate [RHEA:43389]
- 1D-myo-inositol 1,3,4-trisphosphate + H2O => 1D-myo-inositol 1,3-biphosphate + phosphate [RHEA:43393]

This is Inpp4b (Type II inositol 3,4-bisphosphate 4-phosphatase, Q9QWG5), Rattus norvegicus.